Animal Drugs in Japan
KEGG BRITE hierarchy br08331

91 Agents affecting nervous system
911 General anesthetics
  9111 Ethers and preparations
    C07518 Isoflurane
    C07520 Sevoflurane
  9112 Barbituric acids soluble, thiobarbituric acids soluble and preparations
  9113 Kethamine, derivatives and preparations
    C07843 Ketamine hydrochloride
  9119 Other general anesthetics
    C10453 Eugenol
    D07282 Alfaxalone
912 Hypnotics and sedatives
  9121 Barbituric acids, thiobarbituric acids and preparations
    C07423 Pentobarbital sodium
  9122 Chloral hydrate, derivatives and preparations
  9123 Bromine salts and preparations
  9129 Other hypnotics and sedatives
    C18361 Mafoprazine mesylate
    D04883 Medetomidine hydrochloride
    D08683 Xylazine
    D06344 Xylazine hydrochloride
913 Antipyretics, analgesics and antiinflammatory
  9131 Salicylic acids, derivatives and preparations
    C07587 Sodium salicylate
    D05181 Aspirin aluminum
  9132 Pyrazolone, derivatives and preparations
    C13229 Sulpyrine hydrate
  9133 Pyrabital and similar preparations
  9134 Pyrabital, diphenhydramine derivatives and preparations
  9135 Pyrabital, salicylic acids derivatives and preparations
    Sulpyrine - sodium salicylate mixt
  9136 Alkaloids and preparations
  9139 Other antipyretics, analgesics and antiinflammatory
    C06804 Acetaminophen
    C06991 Etodolac
    C01716 Ketoprofen
    C08169 Meloxicam
    C12695 Difluprednate
    C13244 Antipyrine
    C18362 Tepoxalin
    C18363 Firocoxib
    C18364 Carprofen
    C18610 Monoammonium glycyrrhizinate
    C20708 Robenacoxib
    D04216 Flunixin meglumine
    D06982 Jumihaidokuto
914 Stimulants
  9141 Caffeine, derivatives and preparations
  9142 Alkaloids and preparations
  9149 Other stimulants
915 Antispasmodics
  9151 Atropine, derivatives and preparations
  9152 Papaverine, derivatives and preparations
  9153 Magnesium salts and preparations
    C12505 Magnesium sulfate
  9154 Alkaloids and preparations
  9159 Other antispasmodics
916 Local anesthetics
  9161 Alkamine aminobenzoates and preparations
    C07894 Procaine hydrochloride
  9162 Alkyl aminobenzoates and preparations
  9163 Dibucaine, derivatives and preparations
  9164 Alkaloids and preparations
  9169 Other local anesthetics
    Procaine hydrochloride - epinephrine mixt
917 Autonomic agents (Autonomics)
  9171 Acethylcholine, derivatives and preparations
  9172 Neostigmine, derivatives and preparations
    C08200 Neostigmine methylsulfate
  9173 Benzylimidazoline, derivatives and preparations
  9174 Naphazoline, derivatives and preparations
  9175 Bethanecol and preparations
    C08202 Bethanechol chloride
  9176 Alkaloids and preparations
  9179 Other autonomic agents
    C12814 Prifinium bromide
919 Other agents affecting nervous system

92 Agents affecting circulatory organs, respiratory organs and urinary organs
921 Cardiotonics
  9211 Nikethamide, derivatives and preparations
  9212 Caffeine, prine, derivatives and preparations
    C13403 Sodium caffeine benzoate
  9213 Camphor, derivatives and preparations
    C18352 10-Oxocamphor
  9214 Digitalis and preparations
  9215 Circulatory hormone and preparations
  9216 Alkaloids and preparations
  9219 Other cardiotonics
    C07701 Benazepril hydrochloride
    D06344 Xylazine hydrochloride
    D06750 Toad venom
922 Diuretics
  9221 Xanthine derivatives and preparations
  9222 Potassium salts and preparations
  9229 Other diuretics
    C07017 Furosemide
    C12538 Ammonium chloride
    D04712 Quercus salicina extract
923 Antitussives and expectorante
  9231 Crude drugs
  9232 Ephedrine, ephedra and preparations
    C13639 dl-Methylephedrine hydrochloride
  9233 Codeine, derivatives and preparations
  9239 Other antitussives and expectorante
    C07780 Chlorpheniramine maleate
929 Other agents affecting circulatory organs, respiratory organs and urinary organs

93 Agents affecting digestive organs
931 Stomachics, digestive and antacids
  9311 Digestive enzyme and preparation
    D03329 Diastase
    Pancellase
  9312 Yeast and preparations
    D04380 Dried yeast
    Torulopsis utilis
  9313 Bitter preparations
  9314 Aromatic preparations
  9315 Acid preparations
  9316 Antacids
  9317 Mixed digestive preparation
  9318 Alkaloids and preparations
  9319 Other stomachics, digestive and antacids
    C07324 Omeprazole
932 Antistomach, antidiarrhoics (including absorptives, antidiarrhoics, antibububble and preparations)
  9321 Astringents and preparations
    C13102 Bismuth subnitrate
  9322 Absorptives
    Soft carbon powder
  9323 Viable bacterial preparations
    Bacillus subtilis var. natto
    Clostridium butyricum
    Enterococcus faecalis - Lactobacillus acidophilus mixt
    Lactic acid bacteria - Bacillus subtilis mixt
    Lactobacillus acidophilus - Amylolytic bacillus - Clostridium butyricum mixt
    Spore forming lactic acid bacteria - pancreatin mixt
  9324 Berberin, derivatives and preparations
    D03258 Berberine tannate
    D03293 Berberine sulfate hydrate
  9325 Antibubble and preparations
    D05547 Poloxalene
    Sillicon resin
  9326 Including astringents, absorptives and preparations
  9327 Mixed antistomach, antidiarrhoics and preparations
  9328 Alkaloids and preparations
  9329 Other antistomach, antidiarrhoics and preparations
    C07868 Metoclopramide
    D05008 Metoclopramide hydrochloride
    C13494 Mosapride citrate hydrate
    D08178 Menbutone (INN)
933 Bacteriostatics for internal use (except antibiotics, sulfonamide andnitrofuran preparations)
  9331 Cresol, derivatives and preparations
  9332 Guajacol, derivatives and preparations
  9339 Other bacteriostatics for internal use
934 Purgatives
  9341 Isatine, derivatives and preparations
  9342 Inorganic salts and preparations
  9343 Oil and preparations
    D05304 White petrolatum
  9344 Dioctyl sodium sulfonate preparations
  9349 Other purgatives
    D03313 Paraffin
    D05042 Liquid paraffin
935 Cholagogues
  9351 Bile acid, derivatives preparations
    C07880 Ursodeoxycholic acid
  9352 Crude drugs
  9359 Other cholagogues
936 Antiemetics and emetics
  9361 Apomorphine, derivatives and preparations
  9369 Other antiemetics and emetics
    D04860 Maropitant citrate
937 Clysters
  9371 Glycerine and preparations
    C00116 Glycerine
  9372 Liquid paraffine and preparations
    D05042 Liquid paraffin
  9373 Soap preparations
  9379 Other clysters
939 Other agents affecting digestive organs

94 Agents for breeding
941 Hormone preparations (except posterior-pituitary hormone and preparations)
  9411 Chorinic gonadotrophic hormone and preparations
    C18185 Chorionic gonadotropin
  9412 Equine gonadotrophic hormone and preparations
    D05258 Serum gonadotrophin
  9413 Anterior petuitary gonadotrophic hormone and preparations
    C18184 Follicle stimulating hormone
  9414 Follicle stimulating hormone and preparations
    C05141 Estriol
    C13444 Estradiol benzoate
  9415 Luteinizing hormone and preparations
    C00410 Progesterone
    C08148 Hydroxyprogesterone caproate
    C12729 Chlormadinone acetate
    D08429 Proligestone (INN)
  9416 Testicular hormone and preparations
    C08157 Testosterone enanthate
  9417 Synthetic oestrogenic substionces and preparations
    C18365 Carbetocin
  9418 Mixed hormone and preparations
    Chorionic gonadotrophin - serum gonadotrophin mixt
    Estriol - progesterone mixt
  9419 Other hormone preparations
    C00639 Dinoprost
    C07607 Gonadotropin-releasing hormone I
    C16084 Gonadotropin-releasing hormone II
    C12580 Trilostane
    C12786 Dinoprost tromethamine
    C13301 Buserelin acetate
    D04174 Fertirelin acetate
    D02727 Cloprostenol sodium
    D07932 Etiproston
942 Oxytocics
  9421 Sparteine and preparations
    D02239 Sparteine sulfate
  9422 Posterior pituitary hormone and preparations
    C00746 Oxytocin
    C18365 Carbetocin
  9429 Other oxytocics
943 Disinfectants for uterus and vagina (except antibiotics, sulfonamide and nitrofuran derivatives and preparations)
  9431 Phenol, derivatives and preparations
  9432 Acridin, derivatives and preparations
  9433 Halogen derivatives and preparations
    C08043 Povidone-iodine
  9439 Other disinfectants for uterus and vagina
944 Agents for mastitis (except antibiotics, sulfonamide derivatives and preparations)
  9441 Enzyme and preparations
  9449 Other agents for mastitist
    C08038 Chlorhexidine gluconate
    D05991 Talactoferrin alfa
945 Agents for artificial inseminations
  9451 Lubricants
  9452 Semen dilutor and preparations
  9453 Disinfectants for implements and animal body
  9459 Other agents for artificial inseminations
949 Other agents for breeding

95 Agents for external use
951 Antimicrobials for dermatologic use
  9511 Iodine compounds and preparations
    C01382 Iodine
    C08043 Povidone-iodine
    C08219 Potassium iodide
    C18366 Sodium iodate
    C18612 Nonoxynol iodine
  9512 Acridine derivatives and preparations
  9513 Peroxide and preparations
  9519 Other antimicrobials for dermatologic use
    C00146 Phenol
    C00220 Methylene blue
    C00805 Salicylate
    C08070 Miconazole nitrate
    C12677 Acrinol
    C12942 Paraformaldehyde
    C14715 Chloroxylenol
    C18367 Malachite green
    C18368 Chlorine peroxide
    Nitroguaiacol
952 Dermatics for purulence (except antibiotics, sulfonamide and nitrofuran derivatives and preparations)
  9521 Dermatics for purulence and preparations
  9529 Other dermatics for purulence
953 Analgesics, anti-itchings, astringents and antiinflammatory agents
  9531 Methyl salicylate and preparations
    C12305 Methyl salicylate
  9532 Anti-histaminic and preparations
    C06960 Diphenhydramine
    C07784 Diphenhydramine hydrochloride
  9533 Zinc oxide and preparations
    C12570 Zinc oxide
  9534 Bismuth compounds and preparations
  9535 Lead compounds and preparations
  9536 Stimulants for epidemis
    D03374 Powdered capsicum
    D06689 Powdered phellodendron bark
  9537 Hormone preparations for external use
    C08180 Prednisolone acetate
    D06876 Hydrocortisone aceponate
  9539 Other analgesics, anti-itchings, astringents and inflammatory agents
    C00087 Sulfur
    C00400 L-Menthol
    C02821 Hydrocortisone acetate
    C12486 Boric acid
    C13383 Iodoform
    C15643 Dexamethasone
    C18369 dl-Camphor
    D02708 Aluminum chlorohydroxy allantoinate
954 Anti-dermoinfectives
  9541 Salicylic acids, derivatives and preparations
  9542 Mercury compounds and preparations
  9543 Tar preparations
  9544 Sulfur compounds and preparations
    C00087 Sulfur
  9549 Other anti-dermoinfectives
    C00027 Hydrogen peroxide
    C07369 Prednisolone
    C07593 Rotenone
    C07784 Diphenhydramine hydrochloride
    C12677 Acrinol
    C14337 Allethrin
    C18367 Malachite green
955 Emollients (including caustics)
  9551 Organic acids and preparations
  9552 Alkaline and preparations
  9553 Metallic preparations
  9559 Other emollients
956 Bath and disinfectants preparations
  9561 Sulfur preparations, sulfide preparations
    C00087 Sulfur
    D05815 Selenium sulfide
  9562 Disinfectants preparations
    C00805 Salicylate
    C08037 Benzalkonium chloride
    C12539 Benzethonium chloride
    C14049 Glycyrrhizinate dipotassium
    C14337 Allethrin
    C14715 Chloroxylenol
    C14741 4-Isopropyl-3-methylphenol
    C18370 Alkyldiaminoethylglycine hydrochloride
    C18371 Stearyltrimethylammonium chloride
    C18372 Chlorhexidine acetate
    C18373 Neo-pynamin
  9569 Other bath and disinfectants preparations
    C07594 Pyrethrin I
    C08043 Povidone-iodine
    C12486 Boric acid
    C12893 Magnesium carbonate
    D03573 Coal tar
957 Repellants
  9571 Tar preparations
  9572 Mixed repellants
    Pyrantel pamoate - ivermectin mixt
    Creosotes - pyridine mixt
  9579 Other repellants
    D06461 Mentha oil
958 Agents for protective skin
  9581 Agents for hoots
    D04807 Pine tar
    D06681 Aloe ferox
  9582 Vitamin preparations (for external use)
    C02588 Retinyl palmitate
    C13202 Tocopherol acetate
  9583 Hormone preparations (for external use)
  9589 Other agents for protective skin
959 Other agents for external skin

96 Agents affecting metabolism
961 Hormone preparations (except agents for breeding and external use)
  9611 ACTH preparations
  9612 Adrenal hormone preparations
    C07369 Prednisolone
    C15643 Dexamethasone
    C08175 Dexamethasone sodium phosphate
    C12961 Dexamethasone metasulfobenzoate sodium
  9613 Estrogens
  9614 Thyroid and para-thyroid hormone preparations (except agents anti-thyroid)
    C08215 Thyroid
    D01010 Levothyroxine sodium hydrate
  9615 Anabolic steroid hormone and preparations
    C18374 Clostebol acetate
    D08251 Nandrolone laurate
  9616 Mixed hormone preparations
  9619 Other hormone preparations
    C18375 Osaterone acetate
    D07730 Cloprostenol
962 Vitamin preparations
  9621 Vitamin A, D and preparations
    C00473 Vitamin A
    C05443 Vitamin D3
  9622 Vitamin B1 and preparations
    C18376 Fursultiamine hydrochloride
    C18377 Thiamine disulfide
  9623 Vitamin B and preparations (except vitamin B1 preparations)
    C00253 Nicotinate
    C02823 Cyanocob(III)alamin
    C08230 Hydroxocobalamin
    C12276 Calcium pantothenate
    C12661 Pantethine
  9624 Vitamin C and preparations
    C00072 Ascorbate
  9625 Vitamin E and preparations
    C13202 Tocopherol acetate
  9626 Vitamin K and preparations
    C18378 Menadione sodium bisulfite
  9627 Mixed vitamin preparations
  9629 Other vitamin preparations
963 Mineral and preparations
  9631 Calcium compounds and preparations (except calcium iodid and calcium bromide)
    C08129 Calcium carbonate
    C08130 Calcium chloride anhydrous
    C08133 Calcium gluconate
    C12935 Calcium glycerophosphate
    C18379 Calcium propionate
    C18380 Calcium levulinate
  9632 Halogen compounds and preparations
    C08219 Potassium iodide
    C13198 Potassium bromide
    C14042 Sodium iodide
    C18381 Calcium iodide
    C18382 Ethylendiamine dihydroiodide
  9633 Bone powder preparations and shell powder preparations
  9634 Mineral compounds and preparations
    C13774 Iron dextran
    D04321 Gleptoferron
  9639 Other mineral and preparations
964 Saccharide preparations and blood substitutes
  9641 Dextrose and preparations
    C00031 D-Glucose
  9642 Fructose and preparations
    C00095 D-Fructose
  9643 Xylitol and preparations
    C00379 Xylitol
  9644 Physiological saline solutions and preparations
    C13563 Sodium chloride
  9645 Dextran, derivatives and preparations
  9646 Propylene glycol and preparations
    C00583 Propylene glycol
  9649 Other saccharide preparations and blood substitutes
    C13249 Sodium citrate
    D08440 Sodium propionate
965 Hemostatics
  9651 Gelatin and preparations
  9659 Other hemostatics
    C00087 Sulfur
    C12535 Tranexamic acid
966 Anticoagulants
  9661 Sodium citrate and preparations for transfusion
  9669 Other anticoagulants
    C11111 Isoprothiolane
    C12535 Tranexamic acid
967 Agents for liver disease and antidotes
  9671 Methionine and preparations
    C01733 Methionine
  9672 Choline and preparations
  9673 Glucuronic acid and preparations
  9674 Taurine and preparations
    C00245 Aminoethylsulfonic acid
  9675 Sodium thiosulfate and preparations
  9676 Other amino acid and preparations
    C00051 Glutathione
  9679 Other agents for liver disease and antidotes
    C00725 Thioctic acid
    C12603 Sodium bicarbonate
    C12876 Tiopronin
    D08750 Spherical carbonaceous adsorbent
968 Antiallergic agents (including nonspecific antigen preparations)
  9681 Diphenhydramine, derivatives and preparations
    C07784 Diphenhydramine hydrochloride
  9682 Chlorpheniramine, derivatives and preparations
    C07780 Chlorpheniramine maleate
    C07783 Dexchlorpheniramine maleate
  9683 Protein preparations
  9684 Polysaccharide and preparations
  9685 Diphenylpyraline, derivatives and preparations
  9686 Phenothiazine, derivatives and preparations
  9689 Other antiallergic agents
    C05086 Cyclosporin A
969 Other agents affecting metabolism
  9691 Combined preparations for metabolic disease
    C18383 Sodium chondroitin sulfate
  9692 Photosensitizing dyes and preparations
  9693 Chlorophyll preparations
  9694 Organotherapeutics
    D03484 Chymotrypsin
  9695 Blood preparations
  9696 Organic acid and preparations
    C18379 Calcium propionate
    C18384 Magnesium dipropionate
    D08440 Sodium propionate
  9697 Lactgoques
  9699 Agents affecting metabolism, n.e.c.
    C02545 Glycosaminoglycan
    D03354 Sodium hyaluronate
    D03867 Dirlotapide
    D05428 Pentosan polysulfate sodium
    D10530 Sodium selenite

97 Agents against pathogenic micro-organisms and parasites (except biological products and disinfectants)
971 Sulfonamide preparations
  9711 Sulfonamide preparations for injection use
  9712 Sulfonamide preparations for peroral and feed additive use
    C12540 Sulfamonomethoxine
    D02001 Sulfamonomethoxine sodium
    D05023 Sulfamonomethoxine hydrate
  9713 Sulfonamide preparations for external use, pessaries and suppositories
    C18386 Sulfadimethoxine sodium
972 Agents affecting nitorofuran
  9721 Frazoridone preparations
  9722 Difrazone preparations
    D02534 Difurazone
  9723 Nitrofrazone preparations
    C08042 Nitrofurazone
  9724 Sodium nifurstyrenate preparations
    D02538 Sodium nifurstyrenate
  9729 Other agents affecting nitorofuran
973 Synthetic antimicrobials
  9731 Thiamphenicol and preparations
    C12853 Thiamphenicol
  9732 Oxolinic acid and preparations
    C11342 Oxolinic acid
  9733 Carbadox and preparations
  9734 Quinolone, derivatives and preparations
    C06687 Norfloxacin
    C07321 Ofloxacin
    C08053 Lomefloxacin hydrochloride
    D02473 Enrofloxacin
    D03646 Danofloxacin mesylate
    D03810 Difloxacin hydrochloride
    D08156 Marbofloxacin
    D08299 Orbifloxacin
  9739 Other synthetic antimicrobials
    C01965 Trimethoprim
    D04194 Florfenicol (USAN/INN)
    D05273 Ormetoprim (USAN/INN)
974 Antiprotozoan agents
  9741 Aminoquinoline and preparations
    C07627 Primaquine
    D02547 Pamaquine
  9742 Pyrimethamine and preparations
    C07391 Pyrimethamine
  9743 Zoline and preparations
    D07857 Dinitolmide
  9744 Acridine, derivatives and preparations
  9745 Antithiamine derivatives and preparations
  9746 Mixed preparations
    Sulfadimethoxine - pyrimethamine mixt
    Glycalpyramide - dinitolmide mixt
  9749 Other antiprotozoan agents
    C07367 Praziquantel
    C15690 Salinomycin
    C18387 Sulfamoyldapsone
    C18388 Diminazene
    C18389 Nicarbazin
    D03332 Lysozyme hydrochloride
    D03667 Decoquinate
    D03771 Diaveridine
    Glycalpyramide
975 Anthelmintics for digestive organs
  9751 Piperazine and preparations
    C12839 Piperazine phosphate
    C13660 Piperazine citrate
    C13811 Piperazine adipate
  9752 Thiabendazole derivatives and preparations
    D04135 Febantel
    D04140 Fenbendazole
    D04200 Flubendazole
    D07364 Triclabendazole
  9753 Bithionol and preparations
  9754 Antimony compounds and preparations
    C07638 Sodium stibogluconate
  9755 Arsenic compounds and preparations
    D08168 Melarsomine
  9756 Carbamazine, derivatives and preparations
  9757 Mixed preparations
    Ivermectin - pyrantel pamoate mixt
    Milbemycin oxim - lufenuron mixt
    Digenea - camara mixt
    Emodepside - praziquantel mixt
  9759 Other anthelmintics for digestive organs
    C02206 alpha-Santonin
    C07367 Praziquantel
    C07906 Levamisole hydrochloride
    C07389 Pyrantel pamoate
    D00804 Ivermectin
    C14292 Dichlorophen
    C18388 Emodepside
    C18391 Dithiazanine iodide
    C18392 Bromofenofos
    C18393 Disophenol
    C18396 Methyridine
    D01129 Doramectin
    D02601 Thiodiphenylamin
    D04037 Eprinomectin
    D05076 Morantel tartrate
    D05084 Moxidectin
    D05813 Selamectin
    D06218 Tribromsalan
    D08320 Oxyclozanide
976 Antibiotic preparations
  9761 Antibiotic preparations injection use
    C06574 Ampicillin
    C06827 Amoxicillin
    C15680 Mirosamicin
  9762 Antibiotic preparations for peroral and feed additive use
    C01457 Tylosin
    C06827 Amoxicillin
    C13055 Oxytetracycline hydrochloride
    C14002 Lincomycin hydrochloride
    D00229 Amoxicillin hydrate
    D02493 Tilmicosin phosphate
    D06128 Tiamulin fumarate
    D08666 Valnemulin hydrochloride
  9763 Antibiotic preparations for external use, pessaries and suppositories
    C06880 Cefazolin
    C08098 Cefazolin sodium
    C08101 Cephapirin sodium

98 Biological preparations
981 Blood preparations
  9811 Blood ingredient preparations
  9812 Demarcation blood plasma preparations
    dog plasma
  9813 Diagnostic solutions and blood preparations
  9819 Other blood preparations
982 Vaccines
  9821 Bacterial vaccines
    Attenuated Bacillus anthracis vaccine
    Inactivated Clostridium chauvoei vaccine
    Inactivated Salmonella typhimurium vaccine
    Inactivated enterotoxigenic Escherichia coli K99 vaccine
    Inactivated Salmonella serovar dublin vaccine
    Inactivated Histophilus somni vaccine
    Inactivated Clostridium novyi vaccine
    Inactivated Clostridium septicum vaccine
    Inactivated Clostridium sordellii vaccine
    Inactivated Clostridium perfringens vaccine
    Inactivated Mannhemia haemolytica vaccine
    Killed Bordetella bronchiseptica vaccine
    Inactivated Pasteurella multocida vaccine
    Inactivated Erysipelothrix rhusiopathiae vaccine
    Attenuated Lawsonia intracellularis vaccine
    Inactivated Actinobacillus pleuropneumoniae vaccine
    Recombinant Brevibacillus choshinensis vaccine
    Inactivated Haemophilus parasuis vaccine
    Inactivated Streptococcus suis vaccine
    Inactivated Chlamydophila felis vaccine
    Inactivated Salmonella enteritidis vaccine
    Inactivated Mycoplasma gallisepticum vaccine
    Inactivated Haemophilus paragallinarum vaccine
    Inactivated Lactococcus garvieae vaccine
    Inactivated Vibrio anguillarum vaccine
    Inactivated Streptococcus iniae vaccine
    Inactivated Photobacterium damselae subspecies piscicida vaccine
  9822 Rickettsial vaccines
  9823 Viral vaccines
    Parainfluenza virus vaccine attenuated
    Bovine viral diarrhea-mucosal disease virus vaccine attenuated
    Infectious bovine rhinotracheitis virus vaccine attenuated
    Akabane disease virus vaccine live
    Ibaraki disease virus vaccine live
    Kasba virus vaccine inactivated
    Aino virus vaccine inactivated
    Bovine ephemeral fever virus vaccine inactivated
    Rinderpest virus vaccine live
    Bovine respiratory syncytial virus infection vaccine live
    Bovine coronavirus infection virus inactivated
    Japanese encephalitis vaccine attenuated
    West nile virus vaccine inactivated
    Equine influenza virus vaccine
    Equine rhinopneumonitis virus vaccine inactivated
    Equine viral arteritis (EVA) vaccine attenuated
    Getah virus disease in horses vaccine attenuated
    Equine rotavirus infection
    Transmissible gastroenteritis of swine virus vaccine live
    Porcine circovirus infection vaccine attenuated
    Porcine reproductive and respiratory syndrome (PRRS) virus vaccine live
    Aujeszky's disease virus vaccine live
    Porcine parvovirus infection vaccine attenuated
    Classical swine fever virus (CSFV) vaccine
    Inactivated tissue culture ravies vaccine
    Canine Parvovirus vaccine inactivated
    Canine distemper virus vaccine attenuated
    Canine adenovirus vaccine attenuated
    Canine coronavirus infection virus attenuated
    Feline viral rhinotracheitis (FVR) vaccine
    Feline calicivirus (FCV) vaccine inactivated
    Feline panleukopenia|feline panleukopenia (FPL) vaccine
    Feline leukemia virus infection vaccine
    Marek's disease virus vaccine live
    Avian encephalomyelitis virus vaccine live
    Inactivated Avian influenza virus vaccine
    Infectious bursal disease virus vaccine attenuated
    Avian infectious broncchitis virus vaccine live
    Infectious laryngotracheitis virus vaccine live
    Newcastle disease virus vaccine attenuated
    Egg drop syndrome virus vaccine inactivated
    Avian influenza vaccine inactivated
    Avian reovirus vaccine inactivated
    Avian pneumovirus (APV) vaccine attenuated
    Fowl poxvirus vaccine live
    Canarypox virus vaccine attenuated
    Red sea bream iridovirus (RSIV)
  9824 Leptspilla vaccines
    Leptospira interrogans serovar canicola vaccine attenuated
    Leptospira interrogans serovar icterohaemorrhagiae vaccine inactivated
  9825 Mycoplasma vaccines
    Avian mycoplasmosis
    Mycoplasmal pneumonia of swine (MPS)
  9829 Other vaccines
983 Toxins and toxoids
  9831 Toxins
  9832 Toxoids
    Tetanus toxoid
    Clostridium botulinum C toxoid
    Clostridium botulinum D toxoid
    Streptococcus equi subsp. equi toxoid
    Pasteurella multocida toxoid
    Bordetella pronchiseptica toxoid
984 Antitoxins and atnileptspilla sera
  9841 Antitoxins
    Tetanus antitoxin
  9842 Antileptspilla sera
985 Diagnostic solutions and biological preparations
  9851 Antigens
    Tuberculin
    Johne's disease−paratuberculosis (Mycobacterium avium) antigen
    Neosporosis antigen
    Anaplasmosis (Anaplasma marginale) antigen
    Bovine campylobacteriosis antigen
    CBPP (contagious bovine pleuropneumonia) antigen
    Bovine brucellosis antigen
    Akabane disease virus antigen
    Ibaraki disease virus antigen
    Bovine adenovirus infection antigen
    Bovine parainfluenza virus antigen
    Bovine leukemia virus antigen
    Bovine rotavirus infection immunoenzyme
    Getah virus disease antigen
    Japanese encephalitis virus antigen
    Equine paratyphoid killed bacterial suspension
    Inactivated equine influenza virus antigen
    ERV (equine rhinopneumonitis virus) antigen
    Equine infectious anemia virus antigen
    Bb (Bordetella bronchiseptica) antigen
    SEP (Swine enzootic pneumonia) antigen
    Actinomyces pyogenes antigen
    Actinobacillus pleuropneumoniae serotype antigen
    SE (Swine erysipelas) antigen
    Aujeszky's disease virus antigen
    Porcine parvovirus infection antigen
    Canine brucellosis (Brucella canis) killed bacterial suspension
    Infectious coryza (Haemophilus paragallinarum) antigen
    MG (Mycoplasma gallisepticum) inactivated bacterial suspension
    Mycoplasma synoviae inactivated bacterial suspension
    IB (avian infectious bronchitis) virus antigen
    Avian encephalomyelitis virus antigen
    IBD (Infectious bursal disease) virus antigen
    Newcastle disease virus HA
  9852 Sera for diagnostic use
    Campylobacteriosis
    Anthrax immune sera
    FeLV (feline leukemia virus infection) antibody
    Dirofilariasis antibody
  9853 Complements and hemolysins
  9859 Other diagnostic solutions and biological preparations
989 Other biological preparations

99 Agents for not mainly purpose of therapeutic
991 Feed additive use preparations (except antibiotic, sulfonamide derivatives and preparations)
  9911 Vitamin preparations
  9912 Minerals and preparations
    C13563 Sodium chloride
    C17383 Cobaltous sulfate
    D01081 Zinc sulfate
    D03613 Cupric sulfate
    D04168 Hydrated ferric oxide
    D10530 Sodium selenite
    Calcium iodate
    Manganous carbonate
  9913 Amino acids and preparations
  9914 Enzyme and preparations
  9915 Mixed vitamin, minerals and amino acids preparations
  9919 Other feed additive use preparations
    D03374 Capsicum
992 Amphoteric soap and preparations
  9921 Alcohol, aldehyde and preparations
    C12518 Glutaral
  9922 Phenol, chlorophenol and preparations
  9923 Invert soap and preparations
    C08037 Benzalkonium chloride
    C15436 Didecyldimethylammonium chloride
    C18370 Alkyldiaminoethylglycine hydrochloride
  9924 Amphoteric soap and preparations
    D04745 Alkylpolyaminoethylglycine hydrochloride
    D08713 Alkylpolyaminoethylglycine - polyoxyethylenealkylphenyl ether mixt
  9925 Cresols and preparations
    C14328 o-Dichlorobenzene
    C14715 Chloroxylenol
  9926 Halogen salts and preparations
    C08043 Povidone-iodine
    C18612 Nonoxynol-9 iodine
    D08651 Sodium dichloroisocyanurate
  9927 Mixed preparations
  9929 Other agents for disinfections
    C00180 Benzoate
    C00805 Salicylate
    C06548 Ethylene oxide
    C12942 Paraformaldehyde
    C13034 Bronopol
    C18372 Chlorhexidine acetate
    D00858 Chlorhexidine gluconate
    8-Hydroxyquinoline strontium salt
    Isopropylmethylphenol
993 Insecticides and insect-repellents
  9931 Pyrethrum and preparations (including synthetic)
    C07594 Pyrethrin I
    C10982 Cyfluthrin
    C10989 Fluvalinate
    C10991 Resmethrin
    C13410 Transfluthrin
    C13487 Metofluthrin
    C14337 Allethrin
    C14387 Phenothrin
    C14388 Permethrin
    C16810 Bioresmethrin
    C18373 Phthalthrin
    C18410 Etofenprox
    C18506 Furamethrin
    C18510 Prallethrin
    C18524 Empenthrin
    D05659 Pyrethrum extract
    D07970 Flumethrin
  9932 Organic phosphorus and preparations
    C07971 Trichlorfon
    C14430 Dichlorvos
    C14442 Fenitrothion
    C14513 Tetrachlorvinphos
    C18405 Prothiofos
    D07479 Azamethiphos
    D07856 Dimpylate
  9933 Mixed preparations of pyrecthrum, organic phosphorus and preparations
  9934 Pyrethrum, rotenone and preparations
  9935 Carbamate, derivatives and preparations
    C07491 Carbaryl
    C14334 Propoxur
    C14425 2-sec-Butylphenyl N-methylcarbamate
  9936 Dichlorobenzene, derivatives and preparations
    C14328 o-Dichlorobenzene
  9939 Other insecticides and insect repellents
    C06988 beta-Hexachlorocyclohexane
    D00804 Ivermectin
    C08038 Hibitane gluconate
    C09740 Thujopsene
    C09893 Pulegone
    C10995 Amitraz
    C11099 Fipronil
    C11110 Imidacloprid
    C14147 Cyromazine
    C14308 Methoprene
    C14427 Diflubenzuron
    C18434 Lufenuron
    C18495 Etoxazole
    C18509 Dinotefuran
    C18511 Nitenpyram
    C18523 Metaflumizone
    C18580 Pyriprole
    C18615 Triflumuron
    D02379 DEET
    D04115 Eucalyptol
    D05813 Selamectin
    D08383 Piperonyl butoxide
    D08455 Pyriproxyfen
    D09384 Spinosad
    D05327 Eucalyptus oil
    D06461 Mentha oil
    D02945 Star anise oil
994 Rodentickides
  9941 Yellow phosphorus and preparations
  9942 alpha-Naphthylthiourea and preparations
  9943 Cumarin, derivatives and preparations
    C01541 Warfarin
    C18596 Bromadiolone
    C18599 Fumarin
  9944 Thallium, barium, compounds and preparations
    C18567 Thallium sulfate
  9949 Other rodenticides
    Zinc phosphide
    C08880 Scilliroside
995 Diagnostic reagents
  9951 Reagents for blood tests
  9952 Reagents for urine tests
  9953 Reagents for milk tests
  9954 Reagents for liver and kidney function tests
  9955 Reagents for bacterial sensitivity tests
  9959 Other diagnostic reagents
996 Antineoplastics
999 Other agents for not mainly purpose of therapeutic
  lassification code 87 in the Japan Standard Commodity Classification
